1-(beta-naphthylmethyl)-6,7-dihydroxy-1,2,3,4-tetra-hydroisoquinoline
Homo sapiens, Comparative Toxicogenomics Database, MeSH C495109

1-(beta-naphthylmethyl)-6,7-dihydroxy-1,2,3,4-tetra-hydroisoquinoline results in increased expression of mRNA:
- SOD2 (PMID 15118344)
